Krtap4-2 (MGI:MGI:1915923)
Organism: Mus musculus
Type: Gene Ontology causal activity model

Annotated activities:
- Krtap4-2 has no recorded biological process [no data found: GO_REF:0000015]
- Krtap4-2 has protein binding; input Lce1g [physical interaction: PMID 11591653]
- Krtap4-2 has protein binding; input Lce1a2 [physical interaction: PMID 11591653]
Other statements:
- Krtap4-2 has no recorded location [no data found: GO_REF:0000015]